Pathway: hydrogen sulfide biosynthesis
Organism: Methylobacterium sp. (strain 4-46)

Class: Sulfur metabolism

Sub-pathway: sulfite from sulfate
Step 1 of 3: Sulfate adenylyltransferase subunit 2, gene cysD (M446_5480), UniProt B0U8Y5, EC 2.7.7.4
  sulfate + ATP + H(+) = adenosine 5'-phosphosulfate + diphosphate [RHEA:18133]
  Function: With CysN forms the ATP sulfurylase (ATPS) that catalyzes the adenylation of sulfate producing adenosine 5'-phosphosulfate (APS) and diphosphate, the first enzymatic step in sulfur assimilation pathway. APS synthesis involves the formation of a high-energy phosphoric-sulfuric acid anhydride bond driven by GTP hydrolysis by CysN coupled to ATP hydrolysis by CysD.
  Evidence for the pathway: by sequence model

Sub-pathway: hydrogen sulfide from sulfite (NADPH route)
Step 1 of 1: Sulfite reductase [NADPH] hemoprotein beta-component, gene cysI (M446_5484), UniProt B0U8Y9, EC 1.8.1.2
  hydrogen sulfide + 3 NADP(+) + 3 H2O = sulfite + 3 NADPH + 4 H(+) [RHEA:13801]
  Cofactors: siroheme, [4Fe-4S] cluster
  Evidence for the pathway: by sequence model
